A lipid-related gene of Rattus norvegicus (LIPID MAPS Proteome Database).

Similarity: Contains START domain
Reactome pathways: Metabolism; Metabolism of lipids and lipoproteins; Metabolism of steroid hormones and vitamin D; Pregnenolone biosynthesis
GO function: lipid binding (IEA)
Domains: START-like domain; START_lipid-bd_dom; Steroidogenic acute regulatory protein-like

Together, these records describe Stard5, StAR-related lipid transfer (START) domain containing 5 (Rattus norvegicus).